Variant: RNASEH2A mutation
KEGG variant 10535v1, Homo sapiens
Type: Loss of function
Gene: RNASEH2A  ribonuclease H2 subunit A

[Variations]
- mutations; OmimVar: 606034

[Networks]
- DNA replication (nt06509)
- CGAS-STING signaling (nt06520)

[Diseases]
- Aicardi-Goutieres syndrome (H00290)

[References]
- Rice GI et al. Synonymous mutations in RNASEH2A create cryptic splice sites impairing RNase H2 enzyme function in Aicardi-Goutieres syndrome. Hum Mutat 34:1066-70 (2013) PMID:23592335
